SynGO synapse annotation of Eef1a2
Organism: Rattus norvegicus
Type: Gene Ontology causal activity model
Rationale: Figure 2: eEF1A constructs were generated by PCR amplification of the desired cDNA sequences of rat eEF1A1 and eEF1A2. Overexpressing a control construct, eEF1A1 and eEF1A2 in DIV2 hippocampal neurons enabled observation of the effects of both eEF1A isoform on postsynaptic gephyrin (GPHN) clusters. The effect of both isoforms was very similar, resulting in increased number, size and density of postsynaptic gephyrin clusters.. Experimental description: plasmids: "eEF1A constructs were generated by PCR amplification of the desired cDNA sequences of rat eEF1A1 and eEF1A2. PCR products were cloned into pcDNA3.1 mCherry (Jeromin, Seattle) using BamHI sites inserted at the 5'- and the 3'-end of the PCR products, resulting in C-terminal fusion constructs with mCherry. At the N-terminus, all fusion proteins were tagged with a hexahistidyl peptide sequences. Expression constructs have been sequenced, and expression was confirmed by Western blot analysis and immunofluorescence of transfected hippocampal neurons."
Gene products: Eef1a2

Annotated activities:
1. activity of Eef1a2 [cell-based assay, confocal microscopy, over expression analysis: PMID 23839781]
   part of: regulation of postsynaptic specialization assembly (occurs in GABA-ergic synapse (part of hippocampal formation)) [PMID 23839781]